Acrylamide
Gallus gallus, Comparative Toxicogenomics Database, MeSH D020106

Acrylamide results in decreased expression of mRNA:
- BRE (PMID 38906510)

Acrylamide results in increased expression of protein:
- CASP3 (PMID 38906510)

Acrylamide results in decreased expression of protein:
- PCNA (PMID 38906510)

Effects on cell and tissue processes:
- Acrylamide results in decreased neural tube closure, in Embryo, Nonmammalian (PMID 38906510)
- [Acrylamide results in decreased neural tube development] which results in decreased neural tube closure, in Embryo, Nonmammalian (PMID 38906510)
- Acrylamide results in decreased neural tube development, in Embryo, Nonmammalian (PMID 38906510)
